MNXR193854: reaction in the MetaNetX namespace

Reaction: an [ArsD arsenite metallochaperone] (MNXM1133999) + arsenic triglutathione (MNXM819597) = an arsenite-[ArsD arsenite metallochaperone] complex (MNXM1134000) + 3 glutathione (MNXM490899)
Mass and charge balanced.
Compounds:
- an [ArsD arsenite metallochaperone] (MNXM1133999; metacycM:ArsD), C9H15N3O6S3*6, charge 0, SMILES [*]N[C@@H](CS)C(=O)O[*].[*]N[C@@H](CS)C(=O)O[*].[*]N[C@@H](CS)C(=O)O[*]
- arsenic triglutathione (MNXM819597; chebi:183640), C30H45AsN9O18S3, charge -3, SMILES [NH3+][C@@H](CCC(=O)N[C@@H](CS[As](SC[C@H](NC(=O)CC[C@H]([NH3+])C(=O)[O-])C(=O)NCC(=O)[O-])SC[C@H](NC(=O)CC[C@H]([NH3+])C(=O)[O-])C(=O)NCC(=O)[O-])C(=O)NCC(=O)[O-])C(=O)[O-]
- an arsenite-[ArsD arsenite metallochaperone] complex (MNXM1134000; metacycM:Arsenite-ArsD), C9H12AsN3O6S3*6, charge 0, SMILES [*]N[C@@H](CS[As](SC[C@H](N[*])C(=O)O[*])SC[C@H](N[*])C(=O)O[*])C(=O)O[*]
- glutathione (MNXM490899; chebi:57925), C10H16N3O6S, charge -1, SMILES [NH3+][C@@H](CCC(=O)N[C@@H](CS)C(=O)NCC(=O)[O-])C(=O)[O-]

The same reaction in each source database:
- MetaCyc RXN-22365: arsenic triglutathione + an [ArsD arsenite metallochaperone] => an arsenite-[ArsD arsenite metallochaperone] complex + 3 glutathione
